EC 4.2.1.17: enoyl-CoA hydratase (BRENDA) (part 3 of 3)

Al Mutairi, F.; Shamseldin, H.E.; Alfadhel, M.; Rodenburg, R.J.; Alkuraya, F.S. A lethal neonatal phenotype of mitochondrial short-chain enoyl-CoA hydratase-1 deficiency (2017), Clin. Genet., 91, 629-633 .
Organisms: Homo sapiens
Protein: ECHS1 (P30084)
Function: malfunction (deficiency of the enzyme causes an early childhood Leigh syndrome phenotype. Two homozygous truncation mutations in ECHS1 in two siblings lead to development of lethal neonatal lactic acidosis, potential genotype/phenotype correlation, overview); metabolism (short-chain enoyl-CoA hydratase (SCEH) is a mitochondrial enzyme involved in the oxidation of fatty acids and the catabolic pathway of valine and, to a lesser extent, isoleucine)
Localisation: mitochondrion
Variants: identification and analysis of two homozygous truncation mutations in gene ECHS1, phenotypes, detailed overview
Names used: ECHS1; mitochondrial short-chain enoyl-CoA hydratase-1; SCEH; short-chain enoyl-CoA hydratase

Bedoyan, J.K.; Yang, S.P.; Ferdinandusse, S.; Jack, R.M.; Miron, A.; Grahame, G.; DeBrosse, S.D.; Hoppel, C.L.; Kerr, D.S.; Wanders, R.J.A. Lethal neonatal case and review of primary short-chain enoyl-CoA hydratase (SCEH) deficiency associated with secondary lymphocyte pyruvate dehydrogenase complex (PDC) deficiency (2017), Mol. Genet. Metab., 120, 342-349 .
Organisms: Homo sapiens
Protein: ECHS1 (P30084)
Natural substrates and products: crotonyl-CoA + H2O <=> (3S)-hydroxybutyryl-CoA; human SCEH has broad substrate specificity for acyl-CoAs, including crotonyl-CoA (from beta-oxidation), acryloyl-CoA (from metabolism of various amino acids), 3-methylcrotonyl-CoA (from leucine metabolism), tiglyl-CoA (from isoleucine metabolism), and methacrylyl-CoA (from valine metabolism). Although SCEH binds tiglyl-CoA, the rate of hydration is relatively low; tiglyl-CoA + H2O <=> 3-hydroxy-2-methylbutanoyl-CoA (low activity)
Function: malfunction (mutations in ECHS1 result in short-chain enoyl-CoA hydratase (SCEH) deficiency which mainly affects the catabolism of various amino acids, particularly valine. Patients show a Leigh syndrome-like phenotype, important diagnostic markers for this disorder include S-(2-carboxypropyl)-L-cysteine and S-(2-carboxypropyl)cysteamine (which are derived from methacrylyl-CoA), S-(2-carboxyethyl)-L-cysteine and S-(2-carboxyethyl)cysteamine (which are derived from acryloyl-CoA), and 2-methyl-2,3-dihydroxybutyric acid (MDHB). In a lethal neonatal case, SCEH deficiency is confirmed with very low SCEH activity in fibroblasts and nearly absent immunoreactivity of SCEH. The patient has a severe neonatal course with elevated blood and cerebrospinal fluid (CSF) lactate and pyruvate concentrations, high plasma alanine and slightly low plasma cystine. 2-Methyl-2,3-dihydroxybutyric acid is markedly elevated as are metabolites of the three branched-chain ketoacids on urine organic acids analysis. These urine metabolites notably decrease when lactic acidosis decreases in blood. Lymphocyte pyruvate dehydrogenase complex (PDC) activity is deficient, but PDC and 2-oxoglutarate dehydrogenase complex activities in cultured fibroblasts are normal. Oxidative phosphorylation analysis on intact digitonin-permeabilized fibroblasts is suggestive of slightly reduced PDC activity relative to control range in mitochondria. Review of other cases of mutations with primary short-chain enoyl-CoA hydratase (SCEH) deficiency associated with secondary lymphocyte pyruvate dehydrogenase complex (PDC) deficiency, about half of cases with primary SCEH deficiency also exhibit secondary PDC deficiency, overview. To date, almost half of cases diagnosed with this autosomal recessive disorder perish within the neonatal or infantile period, but survival into adulthood is reported)
Localisation: mitochondrion
Source tissue: fibroblast
Variants: A3D/F279S (naturally occuring mutations, identification of heterozygous ECHS1 mutations c.836T>C (novel) (p.F279S) and and c.8C>A (p.A3D) identified by whole exome sequencing, lethal neonatal case. SCEH deficiency is confirmed with very low SCEH activity in fibroblasts and nearly absent immunoreactivity of SCEH. The patient has a severe neonatal course with elevated blood and cerebrospinal fluid (CSF) lactate and pyruvate concentrations, high plasma alanine and slightly low plasma cystine. 2-Methyl-2,3-dihydroxybutyric acid is markedly elevated as are metabolites of the three branched-chain ketoacids on urine organic acids analysis. These urine metabolites notably decrease when lactic acidosis decreases in blood. Lymphocyte pyruvate dehydrogenase complex (PDC) activity is deficient, but PDC and 2-oxoglutarate dehydrogenase complex activities in cultured fibroblasts are normal. Oxidative phosphorylation analysis on intact digitonin-permeabilized fibroblasts is suggestive of slightly reduced PDC activity relative to control range in mitochondria); L230F (naturally occuring mutation); review of other cases of mutations with primary short-chain enoyl-CoA hydratase (SCEH) deficiency associated with secondary lymphocyte pyruvate dehydrogenase complex (PDC) deficiency, overview
Cloning: gene ECHS1, located on chromosome 10, genotyping
Names used: ECHS1; SCEH; short-chain enoyl-CoA hydratase

Volodina, E.; Steinbuechel, A. (S)-3-hydroxyacyl-CoA dehydrogenase/enoyl-CoA hydratase (FadB) from fatty acid degradation operon of Ralstonia eutropha H16 (2014), AMB Express, 4, 69 .
Organisms: Cupriavidus necator, Cupriavidus necator DSM 428
Protein: H16_A0461 (Q0KEG0) (bifunctional (S)-3-hydroxyacyl-CoA dehydrogenase/enoyl-CoA hydratase, cf. EC 3.1.1.35) [Cupriavidus necator, Cupriavidus necator DSM 428]
Substrates and products: trans-crotonyl-CoA + H2O -> (S)-3-hydroxybutanoyl-CoA [Cupriavidus necator, Cupriavidus necator DSM 428]
Inhibitors (-): acetyl-CoA (0.1 mM, 70% inhibition) [Cupriavidus necator]; CoA (0.1 mM, 30% inhibition) [Cupriavidus necator]; propanoyl-CoA (0.1 mM, 60% inhibition) [Cupriavidus necator]
Specific activity: 98 µmol/min/mg (pH 7, 30°C) [Cupriavidus necator]
Subunits: monomer (1 * 8590, calculated from sequence, 1 * 86000, SDS-PAGE) [Cupriavidus necator]
Molecular weight: 87000 Da (gel filtration) [Cupriavidus necator]
pI: 7.7 (calculated from sequence) [Cupriavidus necator]
Cloning: expression in Escherichia coli [Cupriavidus necator]
Names used: FadB' [Cupriavidus necator]; H16_A0461 [Cupriavidus necator]